Organism: Saccharomyces cerevisiae S288C
Assembly: Heterodimer

Components:
1. GTP(4-) (CHEBI:37565), 1 copy
2. SUP35 (Eukaryotic peptide chain release factor GTP-binding subunit, UniProt P05453), 1 copy
3. SUP45 (Eukaryotic peptide chain release factor subunit 1, UniProt P12385), 1 copy

EC: 3.6.5
Rhea reactions: RHEA:19669
PDB structures: 4CRN
EMDB maps: EMD-2597
Evidence: physical interaction evidence used in manual assertion (ECO:0000353); intact:EBI-11739934

Complex: ERF1-ERF3 translation release factor complex
Complex Portal accession: CPX-435
Also called: Peptide release factor ERF1-ERF3

Required for the termination of protein synthesis which occurs when one of three stop codons (UAA, UAG or UGA) enters the ribosomal A site. eRF1 stimulates GTP binding to eRF3, inducing the GTPase activity of eRF3 that couples codon recognition and eRF1 peptidyl-tRNA hydrolysis to ensure rapid and efficient peptide release from the ribosome.

Gene Ontology: translational termination (GO:0006415); GTPase activity (GO:0003924); translation release factor activity (GO:0003747); translation release factor complex (GO:0018444); cytoplasm (GO:0005737)